Organism: Homo sapiens
Source: DisGeNet, disease

Members (44):
- AGT, BDKRB2, CD2, CRP, CYP2C19, CYP3A5, EPO, F10, F2, F3, F5, F9, FCGR2A, FGA, FLT3, FUT4, GAS6, GP1BA, GUCY1A1, HGF, HMOX1, KLF4, KLKB1, MAS1, MERTK, P2RY1, P2RY12, PDE3A, PF4, PLAT, PLAU, PODXL, PROC, PROS1, PTGER3, PTGS2, SELP, SERPINC1, SERPINE1, SIRT1, THBD, TNF, TYRO3, VWF

Category: Thrombus